HTR1F: pathway-derived functional interactions
Reactome functional interaction network. Organism: Homo sapiens.

- HTR1F is acted on by [catalysis] GRK1, GRK2, GRK3, GRK4, GRK5, GRK6, GRK7.
- HTR1F is functionally linked, without direction, to [same complex, shared input] ARRB1, ARRB2, GNAI1, GNAI2, GNAI3, GNAT3, GNB1, GNG10, GNG12, GNG2, GNG3, GNG4, GNG5, GNG7, GNG8, GNGT1, GNGT2.
- HTR1F is inhibited by (-) [inhibition] GPSM1, GPSM3.